6-bromoindirubin-3'-oxime
Homo sapiens, Comparative Toxicogenomics Database, MeSH C483321

6-bromoindirubin-3'-oxime results in increased expression of mRNA:
- ABCB1, ABCC2, ABCC4, ABCG2, CCND1 (PMID 18624906)
- CYP1A2, LGR5 (PMID 26259606)

6-bromoindirubin-3'-oxime results in increased expression of protein:
- ABCC2, ABCC4, ABCG2, CTNNB1 (PMID 18624906)

6-bromoindirubin-3'-oxime results in decreased phosphorylation of protein:
- CTNNB1 (PMID 19727391)

6-bromoindirubin-3'-oxime results in decreased activity of protein:
- GSK3B (PMID 17991738)

6-bromoindirubin-3'-oxime results in increased phosphorylation of protein:
- GSK3B (PMID 19727391)

6-bromoindirubin-3'-oxime results in decreased expression of protein:
- MCL1 (PMID 17991738)

Interactions in context:
- 6-bromoindirubin-3'-oxime results in increased expression of and results in increased activity of ABCB1 protein (PMID 18624906)
- 6-bromoindirubin-3'-oxime binds to and results in increased activity of AHR protein (PMID 26259606)
- [Sorafenib co-treated with 6-bromoindirubin-3'-oxime] affects the localization of AIFM1 protein (PMID 17991738)
- [trametinib co-treated with 6-bromoindirubin-3'-oxime] results in increased expression of ALDH1 protein (PMID 37116855)
- XAV939 inhibits the reaction [[trametinib co-treated with 6-bromoindirubin-3'-oxime] results in increased expression of ALDH1 protein] (PMID 37116855)
- 6-bromoindirubin-3'-oxime promotes the reaction [Paraquat results in increased expression of CASP8 protein modified form] (PMID 28414160)
- [6-bromoindirubin-3'-oxime co-treated with DHFR mRNA] affects the expression of CTNNB1 protein (PMID 19727391)
- broussochalcone A inhibits the reaction [6-bromoindirubin-3'-oxime results in increased expression of CTNNB1 protein] (PMID 31163223)
- Methotrexate promotes the reaction [6-bromoindirubin-3'-oxime results in decreased phosphorylation of CTNNB1 protein] (PMID 19727391)
- 6-bromoindirubin-3'-oxime results in increased expression of and results in increased activity of CYP1A2 protein (PMID 26259606)
- 6-bromoindirubin-3'-oxime promotes the reaction [Paraquat inhibits the reaction [TNFRSF10B protein binds to DDX3X protein]] (PMID 28414160)
- 6-bromoindirubin-3'-oxime promotes the reaction [Paraquat results in decreased expression of DDX3X protein modified form] (PMID 28414160)
- 6-bromoindirubin-3'-oxime promotes the reaction [Sorafenib affects the localization of DIABLO protein] (PMID 17991738)
- 6-bromoindirubin-3'-oxime promotes the reaction [Paraquat results in decreased expression of GSK3A protein modified form] (PMID 28414160)
- 6-bromoindirubin-3'-oxime promotes the reaction [Paraquat inhibits the reaction [TNFRSF10B protein binds to GSK3B protein]] (PMID 28414160)
- 6-bromoindirubin-3'-oxime promotes the reaction [Paraquat results in decreased expression of GSK3B protein modified form] (PMID 28414160)
- Methotrexate promotes the reaction [6-bromoindirubin-3'-oxime results in increased phosphorylation of GSK3B protein] (PMID 19727391)
- [6-bromoindirubin-3'-oxime co-treated with Methotrexate] inhibits the reaction [Lipopolysaccharides results in increased secretion of IL6 protein] (PMID 19727391)
- [trametinib co-treated with 6-bromoindirubin-3'-oxime] results in increased expression of ITGA6 protein (PMID 37116855)
- XAV939 inhibits the reaction [[trametinib co-treated with 6-bromoindirubin-3'-oxime] results in increased expression of ITGA6 protein] (PMID 37116855)
- [trametinib co-treated with 6-bromoindirubin-3'-oxime] results in increased expression of KRT17 protein (PMID 37116855)
- XAV939 inhibits the reaction [[trametinib co-treated with 6-bromoindirubin-3'-oxime] results in increased expression of KRT17 protein] (PMID 37116855)
- [trametinib co-treated with 6-bromoindirubin-3'-oxime] results in increased expression of NANOG protein (PMID 37116855)
- XAV939 inhibits the reaction [[trametinib co-treated with 6-bromoindirubin-3'-oxime] results in increased expression of NANOG protein] (PMID 37116855)
- 6-bromoindirubin-3'-oxime promotes the reaction [Paraquat results in increased expression of PARP1 protein modified form] (PMID 28414160)
- 6-bromoindirubin-3'-oxime inhibits the reaction [Sorafenib results in decreased expression of PMAIP1 protein] (PMID 17991738)
- [trametinib co-treated with 6-bromoindirubin-3'-oxime] results in increased expression of POU5F1 protein (PMID 37116855)
- XAV939 inhibits the reaction [[trametinib co-treated with 6-bromoindirubin-3'-oxime] results in increased expression of POU5F1 protein] (PMID 37116855)
- [trametinib co-treated with 6-bromoindirubin-3'-oxime] results in increased expression of SOX2 protein (PMID 37116855)
- XAV939 inhibits the reaction [[trametinib co-treated with 6-bromoindirubin-3'-oxime] results in increased expression of SOX2 protein] (PMID 37116855)
- [6-bromoindirubin-3'-oxime co-treated with Methotrexate] inhibits the reaction [Lipopolysaccharides results in increased secretion of TNF protein] (PMID 19727391)

Effects on cell and tissue processes:
- [6-bromoindirubin-3'-oxime results in decreased activity of GSK3B protein] inhibits the reaction [Sorafenib results in increased cell death], in Cell Line, Tumor (PMID 17991738)
- [trametinib co-treated with 6-bromoindirubin-3'-oxime] results in increased negative regulation of apoptotic process, in Neoplastic Stem Cells (PMID 37116855)
- XAV939 inhibits the reaction [[trametinib co-treated with 6-bromoindirubin-3'-oxime] results in increased negative regulation of apoptotic process], in Neoplastic Stem Cells (PMID 37116855)
- 6-bromoindirubin-3'-oxime results in increased positive regulation of canonical Wnt signaling pathway, in Kidney, Cell Line, Tumor (PMID 26259606)
- [trametinib co-treated with 6-bromoindirubin-3'-oxime] results in increased positive regulation of canonical Wnt signaling pathway, in Neoplastic Stem Cells (PMID 37116855)
- [[trametinib co-treated with 6-bromoindirubin-3'-oxime] results in increased positive regulation of canonical Wnt signaling pathway] which results in increased positive regulation of stem cell population maintenance, in Neoplastic Stem Cells (PMID 37116855)
- XAV939 affects the reaction [[trametinib co-treated with 6-bromoindirubin-3'-oxime] results in increased positive regulation of canonical Wnt signaling pathway], in Neoplastic Stem Cells (PMID 37116855)
- XAV939 inhibits the reaction [[trametinib co-treated with 6-bromoindirubin-3'-oxime] results in increased positive regulation of canonical Wnt signaling pathway], in Neoplastic Stem Cells (PMID 37116855)
- [trametinib co-treated with 6-bromoindirubin-3'-oxime] results in increased positive regulation of cell migration, in Neoplastic Stem Cells (PMID 37116855)
- XAV939 inhibits the reaction [[trametinib co-treated with 6-bromoindirubin-3'-oxime] results in increased positive regulation of cell migration], in Neoplastic Stem Cells (PMID 37116855)
- [trametinib co-treated with 6-bromoindirubin-3'-oxime] results in increased positive regulation of cell population proliferation, in Neoplastic Stem Cells (PMID 37116855)
- XAV939 inhibits the reaction [[trametinib co-treated with 6-bromoindirubin-3'-oxime] results in increased positive regulation of cell population proliferation], in Neoplastic Stem Cells (PMID 37116855)
- 6-bromoindirubin-3'-oxime promotes the reaction [Paraquat results in increased positive regulation of extrinsic apoptotic signaling pathway], in Lung, Cell Line, Tumor (PMID 28414160)
- [trametinib co-treated with 6-bromoindirubin-3'-oxime] results in increased positive regulation of stem cell population maintenance, in Neoplastic Stem Cells (PMID 37116855)
